Relations of Homo sapiens ATP2B2 in HumanCyc, through Pathway Commons
The pairs below are inferred automatically from reactions and complexes. Any citations are for those, not for the pair itself.

ATP2B2 catalyses a step that follows the step catalysed by SLC24A1 [PMID 1309948, 2457808, 2844759, 5961668, 6218823, 8107964 and 56 more]; SLC8A3 [PMID 1309948, 1374913, 2457808, 2844759, 5961668, 6218823 and 56 more].
ATP2B2 catalyses a step that precedes the step catalysed by SLC24A1 [PMID 1309948, 2457808, 2844759, 5961668, 6218823, 8107964 and 56 more]; SLC8A3 [PMID 1309948, 1374913, 2457808, 2844759, 5961668, 6218823 and 54 more].
ATP2B2 controls transport of the chemical calcium(2+) [PMID 1309948, 2457808, 2844759, 5961668, 6218823, 8107964 and 51 more].